# S-adenosyl-L-methionine:dTDP-4-oxo-2,6-dideoxy-L-mannose 3-O-methyltransferase
KEGG reaction R11041

Equation
S-Adenosyl-L-methionine + dTDP-4-oxo-2,6-dideoxy-L-mannose <=> S-Adenosyl-L-homocysteine + dTDP-3-O-methyl-4-oxo-2,6-dideoxy-L-mannose

Compounds
  S-Adenosyl-L-methionine (C00019, C15H22N6O5S)
  S-Adenosyl-L-homocysteine (C00021, C14H20N6O5S)
  dTDP-4-oxo-2,6-dideoxy-L-mannose (C11927, C16H24N2O14P2)
  dTDP-3-O-methyl-4-oxo-2,6-dideoxy-L-mannose (C21071, C17H26N2O14P2)

Substrate-product pairs
  S-Adenosyl-L-methionine / S-Adenosyl-L-homocysteine (RC00003)
  dTDP-4-oxo-2,6-dideoxy-L-mannose / dTDP-3-O-methyl-4-oxo-2,6-dideoxy-L-mannose (RC00466)

Pathways
  Polyketide sugar unit biosynthesis (map00523)
  Metabolic pathways (map01100)
  Biosynthesis of secondary metabolites (map01110)
  Biosynthesis of nucleotide sugars (map01250)

Modules
  dTDP-L-oleandrose biosynthesis (M00799)

Enzymes
  (EC 2.1.1.-)

Orthologs
  3-O-methyltransferase (aveBVII, avrH, K19856)
